Pathway figure: Representation of the Notch signaling pathway: The core proteins Notch and DSL ligands, Jagged and Delta-like, bind in cis (inhibition) and trans (activation) modes
Paper: Toll-like receptors as a missing link in Notch signaling cascade during neurodevelopment. Mario Stojanovic, et al. Front Mol Neurosci. 2024;17(NA). PMC11631889, F1
Candidate Homo sapiens genes, from OCR of the figure and alias matching: NOTCH1, NOTCH2, NOTCH3, NOTCH4, ADAM17, ERVK-8, ERVK-10, ERVK-9, ERVK-21, ERVK-18, ERVK-25, ERVK-24, ERVK-19, C2, RRBP1, HES1, HES2, HES3, HES4, HES5, HES6, HES7, HEY

Caption: Representation of the Notch signaling pathway: The core proteins Notch and DSL ligands, Jagged and Delta-like, bind in cis (inhibition) and trans (activation) modes. Notch is a dimer of intracellular (Notch intracellular domain, NICD) and extracellular domain (Notch extracellular domain, NECD). (1) The protective dome-like NECD is glycosylated by Fringe glycotransferases. DSL ligand is composed of EGF-like domains with a Notch-interacting DSL/C2 domain. Posttranslational modifications regulate ligand affinity. Upon binding (2), the interaction groove firm binding and tension induction triggers endocytosis of DSL ligand (3) and NECD dissociation from NICD. Exposed NCID is cleaved by ADAM and γ-secretase (4) to release transcription activator NICD domain that regulates HES and HEY gene expression (5). The NECD/DSL complex undergoes endocytosis and is proposed to be degraded in the endosome (6). Created in BioRender. BioRender.com/f38j163
